MNXR163135: Metabolism (Formation/Degradation) of TyrAspArg

Reaction: L-aspartate + L-arginine + L-tyrosine = Tyrosyl-Aspartyl-Arginine + 2 H2O
Mass and charge balanced.
Compounds:
- L-aspartate (MNXM1364497; chebi:29991), C4H6NO4, charge -1, SMILES [NH3+][C@@H](CC(=O)[O-])C(=O)[O-]
- L-arginine (MNXM739527; chebi:32682), C6H15N4O2, charge 1, SMILES NC(=[NH2+])NCCC[C@H]([NH3+])C(=O)[O-]
- L-tyrosine (MNXM76; chebi:58315), C9H11NO3, charge 0, SMILES [NH3+][C@@H](CC1=CC=C(O)C=C1)C(=O)[O-]
- Tyrosyl-Aspartyl-Arginine (MNXM744961; biggM:tyrasparg), C19H28N6O7, charge 0, SMILES NC(=[NH2+])NCCC[C@@H](NC(=O)[C@H](CC(=O)[O-])NC(=O)[C@H](N)CC1=CC=C(O)C=C1)C(=O)O
- H2O (WATER; mnx:WATER), H2O, charge 0, SMILES [H]O[H]

The same reaction in each source database:
- BiGG TYRASPARGr (Metabolism (Formation/Degradation) of TyrAspArg): L-Arginine + L-Aspartate + L-Tyrosine = 2 H2O H2O + Tyrosyl-Aspartyl-Arginine
